# ACAP3 protein (gene ACAP3, UniProt A4IFL7, BMDBP02323)

Organism: Bos taurus
Type: enzyme
General function: Involved in ARF GTPase activator activity

## Associated metabolites
Zinc